Candidate Homo sapiens genes, from OCR of the figure and alias matching: TCEA1, ADAM10, CSHL1, NOTCH1

Caption: Interaction of the NOTCH1 receptor with Delta-like and Jagged ligands expressed on the surface of a neighbor cells triggers the proteolytic cleavage of the receptor, first by an ADAM metalloprotease (S2 cleavage) and subsequently by the γ-secretase complex (S3 cleavage), which releases the intracellular domains of NOTCH1 (ICN1) from the membrane. ICN1 translocates to the nucleus and interacts with DNA via the RBPJ/CSL DNA binding protein and recruits the MAML1 coactivator to activate the expression of NOTCH1 target genes.
Paper: The role of NOTCH1 signaling in T-ALL. Adolfo A. Ferrando. Hematology Am Soc Hematol Educ Program. :353-361. PMC2847371, Figure 1
Pathway figure: The role of NOTCH1 signaling in T-ALL
